complement component 2
KEGG ortholog K01332
Symbol: C2
EC: 3.4.21.43

Pathways:
  Complement and coagulation cascades (map04610)
  Alcoholic liver disease (map04936)
  Pertussis (map05133)
  Staphylococcus aureus infection (map05150)
  Coronavirus disease - COVID-19 (map05171)
  Systemic lupus erythematosus (map05322)

Diseases:
  Systemic lupus erythematosus (H00080)
  Classic complement pathway component defects (H00102)
  Age-related macular degeneration (H00821)

Functional classification:
  KEGG Orthology (KO) > Brite Hierarchies > Protein families: metabolism > Peptidases and inhibitors
  Enzymes > 3. Hydrolases > 3.4  Acting on peptide bonds (peptidases) > 3.4.21  Serine endopeptidases > 3.4.21.43  classical-complement-pathway C3/C5 convertase
  Peptidases and inhibitors > Serine peptidases > Family S1: chymotrypsin family

Genes in model organisms:
  Homo sapiens (human): C2
  Mus musculus (house mouse): C2
  Rattus norvegicus (rat): C2
  Danio rerio (zebrafish): si:ch1073-280e3.1

References:
  Sim RB and Tsiftsoglou SA. Proteases of the complement system. Biochem Soc Trans 32:21-7 (2004) doi:10.1042/bst0320021
  Bentley DR. Primary structure of human complement component C2. Homology to two unrelated protein families. Biochem J 239:339-45 (1986) PMID:2949737
